ncBAF complex
Homo sapiens, CORUM

The megadalton-sized mammalian SWI/SNF (mSWI/SNF, or BAF) family of adenosine triphosphate (ATP)–dependent chromatin remodeling complexes contains multiple histone recognition domains (readers) and generally sequence-non-specific DNA binding domains and thus has the potential for combinatorial readout of diverse epigenetic modifications and nucleosomal features. The PBAF complex has a mass of 0.87 MDa. All BAF complexes contain an ATPase subunit, either SMARCA4 (BRG1) or SMARCA2 (BRM), that catalyzes the hydrolysis of ATP. In this entry, we used SMARCA4.

Synonyms: non-canonical BAF complex
Functions: chromatin remodeling; regulation of DNA-templated transcription; nBAF complex
Cell line: HEK293 cells
Purification: coimmunoprecipitation; cosedimentation through density gradient
Reference: PMID 1234567

Subunits (10):
- BCL7C (BAF chromatin remodeling complex subunit BCL7C): B-cell CLL/lymphoma 7 protein family member C
- ACTL6A (actin like 6A): Actin-like protein 6A
- SMARCA4 (SWI/SNF related BAF chromatin remodeling complex subunit ATPase 4): Transcription activator BRG1
- BICRAL (BICRA like chromatin remodeling complex associated protein): BRD4-interacting chromatin-remodeling complex-associated protein-like
- SMARCD1 (SWI/SNF related BAF chromatin remodeling complex subunit D1): SWI/SNF-related matrix-associated actin-dependent regulator of chromatin subfamily D member 1
- SS18 (SS18 subunit of BAF chromatin remodeling complex): Protein SSXT
- SMARCC1 (SWI/SNF related BAF chromatin remodeling complex subunit C1): SWI/SNF complex subunit SMARCC1
- BCL7A (BAF chromatin remodeling complex subunit BCL7A): B-cell CLL/lymphoma 7 protein family member A
- BRD9 (bromodomain containing 9): Bromodomain-containing protein 9
- ACTB (actin beta): Actin, cytoplasmic 1
